Reaction: H+ + NADPH + trans-2,trans-4-Hexadienoyl-CoA <-> NADP+ + trans-3-Hexenoyl-CoA (SABIO-RK)
MetaNetX Reaction: MNXR133227

Homo sapiens: 2,4-dienoyl-CoA reductase [(3E)-enoyl-CoA-producing] (EC 1.3.1.124), DECR2 (Q9NUI1). Source: Studies of human 2,4-dienoyl CoA reductase shed new light on peroxisomal ?-oxidation of unsaturated fatty acids (PMID 22745130).
  NADPH + trans-2,trans-4-Hexadienoyl-CoA + H+ => trans-3-Hexenoyl-CoA + NADP+; recombinant; pH 7.4, 22 °C; concentration(trans-2,trans-4-Hexadienoyl-CoA) 1e-06 to 0.0001 M, Vmax 2.917e-05 ± 5.667e-06 mol s^-1 g^-1, concentration(NADPH) 0.000125 M, Km(trans-2,trans-4-Hexadienoyl-CoA) 7.16e-05 ± 2.7e-07 M, concentration(unknown compound) 0.01 mg/ml
Homo sapiens: 2,4-dienoyl-CoA reductase (NADPH) (EC 1.3.1.34), DECR1 (Q16698). Source: Structure and Reactivity of Human Mitochondrial 2,4-Dienoyl-CoA Reductase (PMID 15531764).
  trans-2,trans-4-Hexadienoyl-CoA + NADPH => trans-3-Hexenoyl-CoA + NADP+; recombinant; pH 6, 22 °C; concentration(trans-2,trans-4-Hexadienoyl-CoA) 1e-06 to 0.0001 M, concentration(NADPH) 1e-06 to 0.0001 M, Km(NADPH) 7.7e-06 ± 1.1e-06 M, Km(trans-2,trans-4-Hexadienoyl-CoA) 1.43e-05 ± 2.7e-06 M, Vmax 0.000505 ± 4.167e-05 mol s^-1 g^-1
  trans-2,trans-4-Hexadienoyl-CoA + NADPH => trans-3-Hexenoyl-CoA + NADP+
  NADPH + trans-2,trans-4-Hexadienoyl-CoA => trans-3-Hexenoyl-CoA + NADP+
  NADPH + trans-2,trans-4-Hexadienoyl-CoA => NADP+ + trans-3-Hexenoyl-CoA
  trans-2,trans-4-Hexadienoyl-CoA + NADPH => NADP+ + trans-3-Hexenoyl-CoA
Mus musculus: 2,4-dienoyl-CoA reductase (NADPH) (EC 1.3.1.34), Decr2 (Q9WV68). Source: The mouse gene PDCR encodes a peroxisomal delta(2), delta(4)-dienoyl-CoA reductase (PMID 10464321).
  NADPH + trans-2,trans-4-Hexadienoyl-CoA + H+ => NADP+ + trans-3-Hexenoyl-CoA; recombinant; pH 7.4, 37 °C; Km(trans-2,trans-4-Hexadienoyl-CoA) 0.000108 M, concentration(NADPH) 0.0001 M, Vmax 0.0001333 mol s^-1 g^-1, Vmax/Km(trans-2,trans-4-Hexadienoyl-CoA) 1.233 l g^-1 s^-1